# Macroprolactinoma
Organism: Homo sapiens
Source: DisGeNet, disease

Members (4):
- AIP, BMP4, CEBPD, PRL